A KEGG ortholog group

Functional classification:
KEGG Orthology (KO) > Not Included in Pathway or Brite > Unclassified: genetic information processing > Viral proteins

Name of this ortholog: Salmonella phage homing endonuclease
KEGG ortholog K27226
